# ANGPT2-TEK complex

Organism: Homo sapiens
Source: CORUM
Cell line: HEK293 cells
Purification: coimmunoprecipitation; x ray scattering
Reference: PMID 32908006

ANGPT2 activates TIE2 (TEK) only at high doses and mostly inhibits ANGPT1 binding to TIE2 (PMID: 26853587). However, in adult tissues, ANGPT2 can also act as a weak agonist to promote vascular remodeling (PMID: 27548530). The ANGPT2-TEK complex shows prominent junctional localization (PMID: 32908006).

Subunits (2):
- TEK (TEK receptor tyrosine kinase): Angiopoietin-1 receptor
- ANGPT2 (angiopoietin 2): Angiopoietin-2

Functions: cell-cell junction; response to peptide hormone; regulation of angiogenesis; Tie signaling pathway; regulation of lymphangiogenesis
